carbohydrazide
Mus musculus, Comparative Toxicogenomics Database, MeSH C019289

Interactions in context:
- SLC14A1 protein affects the transport of carbohydrazide (PMID 17506977)
